Aryl-Dialkyl-Phosphate (cpd22401) in ModelSEED biochemistry

formula C6O4PR7, charge 0; SMILES *OP(=O)(O*)Oc1c(*)c(*)c(*)c(*)c1*

Synonyms: an aryl dialkyl phosphate

MetaCyc Aryl-Dialkyl-Phosphate

Consumed in:
- H2O + Aryl-Dialkyl-Phosphate <=> Aryl-Alcohol + Dialkyl-phosphates (rxn19200, EC 3.1.8.1)
- H2O + Aryl-Dialkyl-Phosphate <=> H+ + Dialkyl-phosphates + Phenols (rxn43502, EC 3.1.8.1)